Pathway figure: Infiltrating bone marrow mesenchymal stem cells (BM-MSCs) increase prostate cancer cell invasion via altering the CCL5/HIF2A/androgen receptor signals
Paper: Infiltrating bone marrow mesenchymal stem cells (BM-MSCs) increase prostate cancer cell invasion via altering the CCL5/HIF2α/androgen receptor signals. Jie Luo, et al. Oncotarget. 2015 Sep 29;6(29):27555-27565. PMC4695008, Figure 6
Text mining of the figure suggests these Homo sapiens genes: CCL5, VHL, AR, ZEB1, CXCR4

Caption: . The cartoon of the pathway.
